Pathway: pentose phosphate pathway
Organism: Shouchella clausii (strain KSM-K16) (Alkalihalobacillus clausii)

Class: Carbohydrate degradation

Sub-pathway: D-ribose 5-phosphate from D-ribulose 5-phosphate (non-oxidative stage)
Step 1 of 1: Ribose-5-phosphate isomerase A, gene rpiA (ABC3353), UniProt Q5WCM4, EC 5.3.1.6
  aldehydo-D-ribose 5-phosphate = D-ribulose 5-phosphate [RHEA:14657]
  Evidence for the pathway: by sequence model

Sub-pathway: D-glyceraldehyde 3-phosphate and beta-D-fructose 6-phosphate from D-ribose 5-phosphate and D-xylulose 5-phosphate (non-oxidative stage)
Step 2 of 3: Transaldolase, gene tal (ABC3882), UniProt Q5WB47, EC 2.2.1.2
  D-sedoheptulose 7-phosphate + D-glyceraldehyde 3-phosphate = D-erythrose 4-phosphate + beta-D-fructose 6-phosphate [RHEA:17053]
  Location: Cytoplasm
  Function: Transaldolase involved in the non-oxidative phase in the pentose phosphate pathway. Catalyzes the reversible conversion of sedoheptulose-7-phosphate and D-glyceraldehyde 3-phosphate into erythrose-4-phosphate and beta-D-fructose 6-phosphate. Transaldolase is important for the balance of metabolites in the pentose-phosphate pathway.
  Evidence for the pathway: by sequence model
